Ligand: Taurocholic acid
Organism: Homo sapiens

Receptors in cell-cell communication lists:
SLCO1A2 (Solute carrier organic anion transporter family member 1A2): listed by MetaLinksDB; metabolite inhibition; score 986
SLCO1C1 (Solute carrier organic anion transporter family member 1C1): listed by MetaLinksDB; metabolite inhibition